Regulon: Lysine regulon
Organism: Paenibacillus sp. JDR-2
Source: RegPrecise 3
Regulator type: RNA regulatory element
Size: 1 genes in 1 operons
Method: comparative genomics reconstruction; positions are relative to the first gene's start codon
Biological process: Lysine biosynthesis
Effector: Lysine
Regulator family: RF00168
Regulog: Lysine - Bacillales

Regulated operons:
- lysP. Element: GATGAGGTAGAGGTC... at -317 (score 99.4). Genes: lysP (Pjdr2_2916): Lysine-specific permease.
